Relations of Homo sapiens SCARNA2 in Comparative Toxicogenomics Database, through Pathway Commons

SCARNA2 is affected by 2,3,7,8-tetrachlorodibenzodioxine [PMID 22574217]; Lactic Acid [PMID 30851411]; benzo[a]pyrene [PMID 21632981]; benzo[a]pyrene diol epoxide I [PMID 20382639]; cisplatin [PMID 27392435]; dicrotophos [PMID 28302478]; formaldehyde [PMID 23649840]; lead(0) [PMID 19921347]; picene [PMID 32251684]; quercetin [PMID 21632981]; rotenone [PMID 29955902]; versicolorin A [PMID 32106047].